Reaction: H2O + Arabinotetraose <-> Arabinose + Arabinotriose (SABIO-RK)

Bacillus subtilis: arabinan endo-1,5-alpha-L-arabinanase (EC 3.2.1.99), abnA (P94522). Source: Tailored catalysts for plant cell-wall degradation: redesigning the exo/endo preference of Cellvibrio japonicus arabinanase 43A (PMID 15708971).
  - H2O + Arabinotetraose => Arabinotriose + Arabinose; recombinant; pH 7, 27 °C; Km(Arabinotetraose) 0.0035 M, kcat/Km(Arabinotetraose) 4.143e+05 M^-1 s^-1, concentration(Arabinotetraose) 0.001 to 0.04 M, kcat 1450 s^-1, concentration(unknown compound) 1e-10 to 2.6e-08 M
  - H2O + Arabinotetraose => Arabinose + Arabinotriose
  - Arabinotetraose + H2O => Arabinose + Arabinotriose
  - H2O + Arabinotetraose => Arabinotriose + Arabinose